Drug: Desogestrel (USAN/INN)
KEGG drug D02367

Properties:
Formula: C22H30O
Exact mass: 310.2297
Mol weight: 310.47

Efficacy:
Contraceptive, Progesterone receptor agonist

Targets:
NR3C3 (PGR)
NR3A1 (ESR1)

Pathways of the targets:
Oocyte meiosis (hsa04114)
Progesterone-mediated oocyte maturation (hsa04914)
Estrogen signaling pathway (hsa04915)

Interactions:
Drug interaction

Class:
Hormonal agent
DG02004  Progesterone
DG01666  Progesterone receptor agonist

Classification:
Anatomical Therapeutic Chemical (ATC) classification > G GENITO URINARY SYSTEM AND SEX HORMONES > G03 SEX HORMONES AND MODULATORS OF THE GENITAL SYSTEM > G03A HORMONAL CONTRACEPTIVES FOR SYSTEMIC USE > G03AC Progestogens > G03AC09 Desogestrel
Drug groups > Hormonal agent > DG02004  Progesterone
Drug groups > Hormonal agent > DG01666  Progesterone receptor agonist
Target-based classification of drugs > Nuclear receptors > Estrogen like receptors > Estrogen receptor > NR3A1 (ESR1)
Target-based classification of drugs > Nuclear receptors > Estrogen like receptors > 3-Ketosteroid receptor > NR3C3 (PGR)

Comment:
Progestin
Same as: C07629
ATC code: G03AC09
Product (mixture): D04484<JP/US>

Cross-references:
CAS: 54024-22-5
PubChem: 7849426
ChEBI: 4453
LigandBox: D02367
NIKKAJI: J12.635G
